CA5B (Homo sapiens): relations recorded in HumanCyc
Pathway Commons derived these pairs by rule from the database's reactions. Any PMIDs belong to those reactions, and may not test the pair.

CA5B catalyses a step that follows the step catalysed by ALDH6A1 [PMID 10947204]; SLC4A10; SLC4A5 [PMID 11788353]; SLC4A8 [PMID 11133997].
CA5B catalyses a step that precedes the step catalysed by BST1; CD38 [PMID 8253715]; DNM1; DNM1L; DNM2; DNM3; ENPP1; ENPP3; ENTPD1 [PMID 8529670, 8955160]; ENTPD3; ENTPD8; GAPDH; GCH1 [PMID 2500984, 8068008]; GGCX [PMID 9845520, 12475254]; LCMT2; LSG1; MTG1; NOCT [PMID 31147539]; NTPCR [PMID 17291528]; PAICS [PMID 2253271].
CA5B controls consumption of hydrogencarbonate [PMID 8356065, 9336012, 10409679, 10677517, 14611844, 16302824 and 1 more].
CA5B controls production of carbon dioxide [PMID 8356065, 9336012, 10409679, 10677517, 14611844, 16302824 and 1 more]; water [PMID 8356065, 9336012, 10409679, 10677517, 14611844, 16302824 and 1 more].